Kinetic measurements of one enzymatic reaction
Homo sapiens: glutathione transferase (EC 2.5.1.18), GSTP1 (P09211). Source: Structure-Activity Relationships and Thermal Stability of Human Glutathione Transferase P1-1 Governd by the H-site Residue 105 (PMID 9600848).
  - forward direction
  values for mutant Ala105, pH 6.5, 30.0 °C: Km(4-Vinylpyridine) 0.00016 M, kcat(4-Vinylpyridine) 15.2 s^-1, kcat/Km(4-Vinylpyridine) 9.49e+04 M^-1 s^-1
  values for mutant Val105, pH 6.5, 30.0 °C: Km(4-Vinylpyridine) 5.1e-05 M, kcat(4-Vinylpyridine) 12 s^-1, kcat/Km(4-Vinylpyridine) 2.347e+05 M^-1 s^-1
  values for mutant Ile105, pH 6.5, 30.0 °C: Km(4-Vinylpyridine) 3.9e-05 M, kcat(4-Vinylpyridine) 7.87 s^-1, kcat/Km(4-Vinylpyridine) 2.02e+05 M^-1 s^-1
  values for mutant Trp105, pH 6.5, 30.0 °C: Km(4-Vinylpyridine) 0.00012 M, kcat(4-Vinylpyridine) 0.92 s^-1, kcat/Km(4-Vinylpyridine) 8300 M^-1 s^-1

Reaction: Reduced glutathione + 4-Vinylpyridine <-> S-(4-Ethylpyridine)glutathione (SABIO-RK)